Kinetic measurements of one enzymatic reaction
Homo sapiens: acetylcholinesterase (EC 3.1.1.7), ACHE (P22303). Source: Dissection of the human acetylcholinesterase active center determinants of substrate specificity. Identification of residues constituting the anionic site, the hydrophobic site, and the acyl pocket (PMID 8349597).
  - forward direction; rate law Michaelis-Menten; recombinant; pH 8, 27 °C; kcat 183.3 s^-1, kcat/Km(S-Propyl thioacetate) 1.667e+04 M^-1 s^-1, Km(S-Propyl thioacetate) 0.011 M
  - forward direction
  - forward direction; inhibited by Edrophonium; rate law Competitive inhibition (rev); recombinant; pH 8, 27 °C; Ki(Edrophonium) 2.4e-07 M, concentration(Edrophonium) 0 to 0.00015 M, Km(S-Propyl thioacetate) 0.00045 M
  - forward direction; inhibited by Edrophonium

Reaction: H2O + S-Propyl thioacetate <-> Acetate + Propane-1-thiol (SABIO-RK)